3-dehydroquinate dehydratase (gene AROQ, UniProt Q6G523, HMDBP12908); also called 3-dehydroquinase, Type II DHQase

Organism: Bartonella henselae str. Houston-1
EC: 4.2.1.10
Specific function: Catalyzes a trans-dehydration via an enolate intermediate.
Domains: DHquinase_II (PF01220)

Pathways:
Biosynthesis of amino acids (map01230); Biosynthesis of secondary metabolites (map01110); chorismate biosynthesis; Phenylalanine, tyrosine and tryptophan biosynthesis (map00400)

Associated metabolites:
D-Erythrose

Gene Ontology:
Biological process: cellular amino acid biosynthetic process; aromatic amino acid family biosynthetic process; chorismate biosynthetic process
Molecular function: 3-dehydroquinate dehydratase activity

References:
PMID 15210978